EC 5.4.99.17: squalene-hopene cyclase (BRENDA) (part 4 of 4)
Reaction: squalene + H2O = hopan-22-ol

Protein in Streptomyces peucetius: B1PT66 [Ghimire 2009]; studied in [Siedenburg 2011]
Reaction and mechanism in Streptomyces peucetius: squalene = hop-22(29)-ene (catalytic mechanism, the initial reaction catalyzed is the protonation of the terminal double bond of squalene. The conserved DXDD motif of SHCs is essential for this protonation reaction, overview) [Siedenburg 2011]
Natural substrates and products in Streptomyces peucetius: squalene -> hop-22(29)-ene [Siedenburg 2011]
Substrates and products in Streptomyces peucetius: squalene -> hop-22(29)-ene [Ghimire 2009]; substrate specificity, detailed overview [Siedenburg 2011]
Function in Streptomyces peucetius: evolution (structure-function relationships of squalene-hopene cyclases, the DXDD motif, which is typical for all squalene-hopene cyclases, overview) [Siedenburg 2011]; metabolism (the enzyme is involved in biosynthesis of hopanoids, members of a large group of cyclic triterpenoic compounds that have important functions in many prokaryotic and eukaryotic organisms) [Siedenburg 2011]; structure-function relationships of squalene-hopene cyclases, overview [Siedenburg 2011]
Localisation in Streptomyces peucetius: membrane [Ghimire 2009]
Subunits in Streptomyces peucetius: x * 74100, SDS-PAGE [Siedenburg 2011]
Molecular weight in Streptomyces peucetius: 92000 Da (recombinant His-tagged Spterp25, SDS-PAGE) [Ghimire 2009]; 74100 Da (x * 74100, SDS-PAGE) [Siedenburg 2011]
pH optimum in Streptomyces peucetius: 6.8 (at 35-45°C) [Ghimire 2009]; 6.8 [Siedenburg 2011]
Temperature optimum in Streptomyces peucetius: 35-45 °C (at pH 6.8) [Ghimire 2009]; 35 °C [Siedenburg 2011]
Cloning in Streptomyces peucetius: expressed in Escherichia coli BL21(DE3)pLysS cells [Ghimire 2009]; DNA and amino acid sequence determination and analysis, sequence comparison, expression in Escherichia coli strain DH5alpha [Siedenburg 2011]
Names used in Streptomyces peucetius: SHC [Ghimire 2009, Siedenburg 2011]; Spterp25 [Ghimire 2009]

Protein in Methylococcus capsulatus: studied in [Tippelt 1998, Siedenburg 2011]
Reaction and mechanism in Methylococcus capsulatus: squalene = hop-22(29)-ene (catalytic mechanism, the initial reaction catalyzed is the protonation of the terminal double bond of squalene. The conserved DXDD motif of SHCs is essential for this protonation reaction, overview) [Siedenburg 2011]
Natural substrates and products in Methylococcus capsulatus: squalene -> hop-22(29)-ene [Siedenburg 2011]
Substrates and products in Methylococcus capsulatus: the enzyme does not catalyze 2,3-oxidosqualene cyclization nor tetrahymanol formation. Substrate specificity, detailed overview [Siedenburg 2011]
Inhibitors (-) in Methylococcus capsulatus: several detergents have inhibitory effect [Tippelt 1998]
Function in Methylococcus capsulatus: evolution (structure-function relationships of squalene-hopene cyclases, the DXDD motif, which is typical for all squalene-hopene cyclases, overview) [Siedenburg 2011]; metabolism (the enzyme is involved in biosynthesis of hopanoids, members of a large group of cyclic triterpenoic compounds that have important functions in many prokaryotic and eukaryotic organisms) [Siedenburg 2011]; structure-function relationships of squalene-hopene cyclases, overview [Siedenburg 2011]
Localisation in Methylococcus capsulatus: membrane [Tippelt 1998]
Subunits in Methylococcus capsulatus: x * 74100, SDS-PAGE [Siedenburg 2011]
Molecular weight in Methylococcus capsulatus: 74000 Da (calculated from amino acid sequence) [Tippelt 1998]; 74100 Da (x * 74100, SDS-PAGE) [Siedenburg 2011]
pH optimum in Methylococcus capsulatus: 6.8 [Tippelt 1998, Siedenburg 2011]
pH range in Methylococcus capsulatus: 4.8-8 (50% activity at pH 8, very low activity at pH 4.8) [Tippelt 1998]
Temperature optimum in Methylococcus capsulatus: 40-50 °C [Tippelt 1998]; 40 °C [Siedenburg 2011]
Cloning in Methylococcus capsulatus: DNA and amino acid sequence determination and analysis, sequence comparison, expression in Escherichia coli strain DH5alpha [Siedenburg 2011]
Names used in Methylococcus capsulatus: SHC [Siedenburg 2011]

Protein in Tetrahymena thermophila: studied in [Siedenburg 2011]
Reaction and mechanism in Tetrahymena thermophila: squalene = hop-22(29)-ene (catalytic mechanism, the initial reaction catalyzed is the protonation of the terminal double bond of squalene. The conserved DXDD motif of SHCs is essential for this protonation reaction, overview) [Siedenburg 2011]
Natural substrates and products in Tetrahymena thermophila: squalene -> hop-22(29)-ene [Siedenburg 2011]
Substrates and products in Tetrahymena thermophila: the enzyme also catalyzes 2,3-oxidosqualene cyclization, substrate specificity, detailed overview [Siedenburg 2011]
Function in Tetrahymena thermophila: evolution (structure-function relationships of squalene-hopene cyclases, the DXDD motif, which is typical for all squalene-hopene cyclases, overview) [Siedenburg 2011]; metabolism (the nezym eis involved in biosynthesis of hopanoids, members of a large group of cyclic triterpenoic compounds that have important functions in many prokaryotic and eukaryotic organisms) [Siedenburg 2011]; structure-function relationships of squalene-hopene cyclases, overview [Siedenburg 2011]
Subunits in Tetrahymena thermophila: x * 72000, SDS-PAGE [Siedenburg 2011]
Molecular weight in Tetrahymena thermophila: 72000 Da (x * 72000, SDS-PAGE) [Siedenburg 2011]
pH optimum in Tetrahymena thermophila: 7 [Siedenburg 2011]
Temperature optimum in Tetrahymena thermophila: 30 °C [Siedenburg 2011]
Cloning in Tetrahymena thermophila: DNA and amino acid sequence determination and analysis, sequence comparison, expression in Escherichia coli strain DH5alpha [Siedenburg 2011]
Names used in Tetrahymena thermophila: SHC [Siedenburg 2011]

Protein in Zymomonas mobilis CP4: ZMO1548 (Q5NM88) [Siedenburg 2013]; ZMO1548 (Q5NM88) (gene ZMO1548) [Seitz 2012, Hammer 2012]
Natural substrates and products in Zymomonas mobilis CP4: citronellal -> isopulegol (product: i.e. 2-isopropenyl-5-methyl-cyclohexanol) [Siedenburg 2013]; squalene -> hop-22(29)-ene [Siedenburg 2013]; squalene -> hop-22(29)-ene + hopanol [Seitz 2012, Hammer 2012]
Substrates and products in Zymomonas mobilis CP4: citronellal -> isopulegol (wild-type enzyme, and increased activity in mutant F486C; product: i.e. 2-isopropenyl-5-methyl-cyclohexanol) [Siedenburg 2013]; citronellal -> isopulegol (product: i.e. 2-isopropenyl-5-methyl-cyclohexanol) [Seitz 2012, Hammer 2012]; homofarnesol -> ambroxan [Seitz 2012]; ZmoSHC1 shows cyclization of the non-natural substrates homofarnesol (C16) and citronellal (C10) in addition to hopene formation from squalene, substrate specificity, overview. ZmoSHC1 exhibits a shift of activity towards substrates of shorter chain lengths, displaying over 50fold higher conversion of homofarnesol and more than 2fold higher conversion of citronellal in comparison to squalene conversion [Seitz 2012]; farnesyl phenyl ether -> (4aS,5S,8aS)-1,1,4a,6-tetramethyl-5-(phenoxymethyl)-1,2,3,4,4a,5,8,8a-octahydronaphthalene + (4aS,4bR,10bR,12aS)-1,1,4a,10b-tetramethyl-2,3,4,4a,4b,5,10b,11,12,12a-decahydro-1H-naphtho[1,2-c]chromene [Hammer 2012]; geranyl phenyl ether -> (6aS,10aS)-7,7,10a-trimethyl-6a,7,8,9,10,10a-hexahydro-6H-benzo[c]chromene [Hammer 2012]; substrate specificity, overview. No activity with prenyl phenyl ether [Hammer 2012]

Protein in Streptomyces coelicolor: SCO6764 (Q9X7V9) [Siedenburg 2013]; studied in [Pan 2015]
Natural substrates and products in Streptomyces coelicolor: no activity with citronellal or isopulegol (2-isopropenyl-5-methyl-cyclohexanol) [Siedenburg 2013]; squalene -> hop-22(29)-ene [Siedenburg 2013, Pan 2015]
Substrates and products in Streptomyces coelicolor: citronellal -> isopulegol (activity of mutant F449C, not of the wild-type enzyme; product: i.e. 2-isopropenyl-5-methyl-cyclohexanol) [Siedenburg 2013]; hydroxysqualene is a poor substrate [Pan 2015]
Variants in Streptomyces coelicolor: F438C (site-directed mutagenesis, the mutant does not perform interconversion of citronellal and isopulegol) [Siedenburg 2013]
Names used in Streptomyces coelicolor: SHC [Siedenburg 2013, Pan 2015]; SQ-hopene cyclase [Pan 2015]

Protein in Alicyclobacillus acidocaldarius subsp. acidocaldarius: shc (P33247) [Kuehnel 2017]
Natural substrates and products in Alicyclobacillus acidocaldarius subsp. acidocaldarius: squalene -> hop-22(29)-ene [Kuehnel 2017]; squalene + H2O -> hopan-22-ol [Kuehnel 2017]
Substrates and products in Alicyclobacillus acidocaldarius subsp. acidocaldarius: (2E,6E)-farnesol + geraniol -> drimane-8,11-diol + [(1R,2S)-2-[[(2E)-3,7-dimethylocta-2,6-dien-1-yl]oxy]-2,6,6-trimethylcyclohexyl]methanol + 8-O-geranyl-drimane-8,11-diol + drimenol + albicanol (drimane-8,11-diol is the major product of the wild-type enzyme) [Kuehnel 2017]; (2E,6E)-farnesol + H2O -> 8-O-((2E,6E)-farnesyl)-drimane-8,11-diol + drimane-8,11-diol + drimenol + albicanol (drimane-8,11-diol is the major product of the wild-type enzyme) [Kuehnel 2017]; (2E,6E)-farnesol + n-butanol -> drimane-8,11-diol + drimenol + albicanol + 8-O-((2E,6E)-farnesyl)-drimane-8,11-diol + drimane-8,11-diol + farnesyl pentyl ether (drimane-8,11-diol is the major product of the wild-type enzyme) [Kuehnel 2017]
Cloning in Alicyclobacillus acidocaldarius subsp. acidocaldarius: expressed in Escherichia coli BL21(DE3) cells [Kuehnel 2017]
Names used in Alicyclobacillus acidocaldarius subsp. acidocaldarius: SHC [Kuehnel 2017]; squalene hopene cyclase [Kuehnel 2017]

Protein in Burkholderia ambifaria: Bamb_6104 (Q0B2H5), Bamb_4951 (Q0B5S3) [Siedenburg 2013]
Natural substrates and products in Burkholderia ambifaria: no activity with citronellal or isopulegol (2-isopropenyl-5-methyl-cyclohexanol) [Siedenburg 2013]; squalene -> hop-22(29)-ene [Siedenburg 2013]
Variants in Burkholderia ambifaria: F436C (site-directed mutagenesis, the mutant does not perform interconversion of citronellal and isopulegol) [Siedenburg 2013]; F450C (site-directed mutagenesis, the mutant does not perform interconversion of citronellal and isopulegol) [Siedenburg 2013]
Names used in Burkholderia ambifaria: SHC [Siedenburg 2013]; SHC1 [Siedenburg 2013]; SHC2 [Siedenburg 2013]

Protein in Synechocystis sp.: shc (P73914) (gene slr2089) [Englund 2014]
Function in Synechocystis sp.: malfunction (inactivation of slr2089 leads to accumulation of squalene to a level over 70times higher than in wild-type cells, but no significant growth deficiency in the DELTAshc strain occur compared to the wild-type Synechocystis even at high light conditions) [Englund 2014]; metabolism (the enzyme converts squalene into hopene, the substrate for forming hopanoids) [Englund 2014]
Variants in Synechocystis sp.: knockout of gene slr2089, phenotype and self-complementation by gene slr2089 expression [Englund 2014]
Cloning in Synechocystis sp.: gene slr2089, DNA and amino acid sequence determination and analysis, sequence comparison, expression in Escherichia coli strain DH5alpha [Englund 2014]
Application in Synechocystis sp.: synthesis (it is possible to use the cyanobacterium Synechocystis to generate squalene, a hydrocarbon of commercial interest and a potential biofuel) [Englund 2014]
Names used in Synechocystis sp.: SHC [Englund 2014]; squalene hopene cyclase [Englund 2014]

Protein in Acetobacter pasteurianus: hupK (P31878) [Siedenburg 2013]
Natural substrates and products in Acetobacter pasteurianus: no activity with citronellal or isopulegol (2-isopropenyl-5-methyl-cyclohexanol) [Siedenburg 2013]; squalene -> hop-22(29)-ene [Siedenburg 2013]
Substrates and products in Acetobacter pasteurianus: citronellal -> isopulegol (activity of mutant F481C, not of the wild-type enzyme; product: i.e. 2-isopropenyl-5-methyl-cyclohexanol) [Siedenburg 2013]
Variants in Acetobacter pasteurianus: F481C (site-directed mutagenesis, the mutant performs interconversion of citronellal and isopulegol) [Siedenburg 2013]
Names used in Acetobacter pasteurianus: SHC [Siedenburg 2013]

Protein in Bacillus anthracis: Q81YD8 [Siedenburg 2013]
Natural substrates and products in Bacillus anthracis: no activity with citronellal or isopulegol (2-isopropenyl-5-methyl-cyclohexanol) [Siedenburg 2013]; squalene -> hop-22(29)-ene [Siedenburg 2013]
Variants in Bacillus anthracis: F409C (site-directed mutagenesis, the mutant does not perform interconversion of citronellal and isopulegol) [Siedenburg 2013]
Names used in Bacillus anthracis: SHC [Siedenburg 2013]

Protein in Syntrophobacter fumaroxidans: Sfum_1989 (A0LJS0) [Siedenburg 2013]
Natural substrates and products in Syntrophobacter fumaroxidans: no activity with citronellal or isopulegol (2-isopropenyl-5-methyl-cyclohexanol) [Siedenburg 2013]; squalene -> hop-22(29)-ene [Siedenburg 2013]
Variants in Syntrophobacter fumaroxidans: F457C (site-directed mutagenesis, the mutant does not perform interconversion of citronellal and isopulegol) [Siedenburg 2013]
Names used in Syntrophobacter fumaroxidans: SHC [Siedenburg 2013]

Protein in Teredinibacter turnerae: studied in [Siedenburg 2013]
Natural substrates and products in Teredinibacter turnerae: no activity with citronellal or isopulegol (2-isopropenyl-5-methyl-cyclohexanol) [Siedenburg 2013]; squalene -> hop-22(29)-ene [Siedenburg 2013]
Variants in Teredinibacter turnerae: F438C (site-directed mutagenesis, the mutant does not perform interconversion of citronellal and isopulegol) [Siedenburg 2013]
Names used in Teredinibacter turnerae: SHC [Siedenburg 2013]

Protein in Alicyclobacillus acidocaldarius DSM 446: shc (P33247) [Siedenburg 2013]
Natural substrates and products in Alicyclobacillus acidocaldarius DSM 446: no activity with citronellal or isopulegol (2-isopropenyl-5-methyl-cyclohexanol) [Siedenburg 2013]; squalene -> hop-22(29)-ene [Siedenburg 2013]
Substrates and products in Alicyclobacillus acidocaldarius DSM 446: citronellal -> isopulegol (activity of mutant Y420C, not of the wild-type enzyme; product: i.e. 2-isopropenyl-5-methyl-cyclohexanol) [Siedenburg 2013]

Protein in Zymomonas mobilis ATCC 31821: shc (P33990) [Siedenburg 2013]
Natural substrates and products in Zymomonas mobilis ATCC 31821: no activity with citronellal or isopulegol (2-isopropenyl-5-methyl-cyclohexanol) [Siedenburg 2013]; squalene -> hop-22(29)-ene [Siedenburg 2013]
Substrates and products in Zymomonas mobilis ATCC 31821: citronellal -> isopulegol (activity of mutant F438C, not of the wild-type enzyme; product: i.e. 2-isopropenyl-5-methyl-cyclohexanol) [Siedenburg 2013]

Protein in Candidatus Kuenenia stuttgartiensis: studied in [Pearson 2009]
Substrates and products in Candidatus Kuenenia stuttgartiensis: squalene -> hop-22(29)-ene [Pearson 2009]
Names used in Candidatus Kuenenia stuttgartiensis: SHC [Pearson 2009]

Protein in Burkholderia ambifaria ATCC BAA-244 / AMMD: Bamb_6104 (Q0B2H5), Bamb_4951 (Q0B5S3) [Siedenburg 2013]
Natural substrates and products in Burkholderia ambifaria ATCC BAA-244 / AMMD: no activity with citronellal or isopulegol (2-isopropenyl-5-methyl-cyclohexanol) [Siedenburg 2013]; squalene -> hop-22(29)-ene [Siedenburg 2013]

Protein in Streptomyces coelicolor A3(2): studied in [Pan 2015]
Natural substrates and products in Streptomyces coelicolor A3(2): squalene -> hop-22(29)-ene [Pan 2015]
Substrates and products in Streptomyces coelicolor A3(2): hydroxysqualene is a poor substrate [Pan 2015]

Protein in Alicyclobacillus acidocaldarius 104-IA: studied in [Seckler 1986]
Substrates and products in Alicyclobacillus acidocaldarius 104-IA: squalene -> hop-22(29)-ene (products are formed in a molar ratio of hopene:hopanol, 5:1) [Seckler 1986]

Protein in Methylococcus capsulatus Bath: studied in [Tippelt 1998]

Protein in no activity in Methylococcus capsulatus: studied in [Siedenburg 2011]

References:
[Seckler 1986] Seckler, B.; Poralla, K. Characterization and partial purification of squalene-hopene cyclase from Bacillus acidocaldarius (1986), Biochim. Biophys. Acta, 881, 356-363.
[Tippelt 1998] Tippelt, A.; Jahnke, L.; Poralla, K. Squalene-hopene cyclase from Methylococcus capsulatus (Bath): a bacterium producing hopanoids and steroids (1998), Biochim. Biophys. Acta, 1391, 223-232.
[Ghimire 2009] Ghimire, G.; Oh, T.; Lee, H.; Sohng, J. Squalene-hopene cyclase (Spterp25) from Streptomyces peucetius: Sequence analysis, expression and functional characterization (2009), Biotechnol. Lett., 31, 565-569.
[Pearson 2009] Pearson, A.; Leavitt, W.; Saenz, J.; Summons, R.; Tam, M.; Close, H. Diversity of hopanoids and squalene-hopene cyclases across a tropical land-sea gradient (2009), Environ. Microbiol., 11, 1208-1223.
[Siedenburg 2011] Siedenburg, G.; Jendrossek, D. Squalene-hopene cyclases (2011), Appl. Environ. Microbiol., 77, 3905-3915.
[Siedenburg 2013] Siedenburg, G.; Breuer, M.; Jendrossek, D. Prokaryotic squalene-hopene cyclases can be converted to citronellal cyclases by single amino acid exchange (2013), Appl. Microbiol. Biotechnol., 97, 1571-1580.
[Seitz 2012] Seitz, M.; Klebensberger, J.; Siebenhaller, S.; Breuer, M.; Siedenburg, G.; Jendrossek, D.; Hauer, B. Substrate specificity of a novel squalene-hopene cyclase from Zymomonas mobilis (2012), J. Mol. Catal. B, 84, 72-77.
[Englund 2014] Englund, E.; Pattanaik, B.; Ubhayasekera, S.J.; Stensjoe, K.; Bergquist, J.; Lindberg, P. Production of squalene in Synechocystis sp. PCC 6803 (2014), PLoS ONE, 9, e90270.
[Hammer 2012] Hammer, S.; Dominicus, J.; Syrén, P.; Nestl, B.; Hauer, B. Stereoselective Friedel-Crafts alkylation catalyzed by squalene hopene cyclases (2012), Tetrahedron, 68, 7624-7629.
[Pan 2015] Pan, J.; Solbiati, J.; Ramamoorthy, G.; Hillerich, B.; Seidel, R.; Cronan, J.; Almo, S.; Poulter, C. Biosynthesis of squalene from farnesyl diphosphate in Bacteria Three steps catalyzed by three enzymes (2015), ACS Cent. Sci., 1, 77-82 .
[Kuehnel 2017] Kuehnel, L.C.; Nestl, B.M.; Hauer, B. Enzymatic addition of alcohols to terpenes by squalene hopene cyclase variants (2017), ChemBioChem, 18, 2222-2225 .